MNXR194411: reaction in the MetaNetX namespace

Reaction: acetyl-CoA (MNXM1104266) + chrodrimanin A (MNXM1119469) = chrodrimanin B (MNXM1119470) + CoA (MNXM727276)
Mass and charge balanced.
Compounds:
- acetyl-CoA (MNXM1104266; chebi:57288), C23H34N7O17P3S, charge -4, SMILES CC(=O)SCCNC(=O)CCNC(=O)[C@H](O)C(C)(C)COP(=O)([O-])OP(=O)([O-])OC[C@H]1O[C@@H](N2C=NC3=C2N=CN=C3N)[C@H](O)[C@@H]1OP(=O)([O-])[O-]
- chrodrimanin A (MNXM1119469; chebi:156418), C25H30O7, charge 0, SMILES C[C@H]1OC(=O)C2=C(O)C=C3O[C@@]4(C)[C@@H](O)C[C@H]5C(C)(C)C(=O)C=C[C@]5(C)[C@@H]4CC3=C2[C@H]1O
- chrodrimanin B (MNXM1119470; chebi:156420), C27H32O8, charge 0, SMILES CC(=O)O[C@@H]1C2=C3C[C@H]4[C@@]5(C)C=CC(=O)C(C)(C)[C@@H]5C[C@H](O)[C@]4(C)OC3=CC(O)=C2C(=O)O[C@@H]1C
- CoA (MNXM727276; chebi:57287), C21H32N7O16P3S, charge -4, SMILES CC(C)(COP(=O)([O-])OP(=O)([O-])OC[C@H]1O[C@@H](N2C=NC3=C2N=CN=C3N)[C@H](O)[C@@H]1OP(=O)([O-])[O-])[C@@H](O)C(=O)NCCC(=O)NCCS

The same reaction in each source database:
- Rhea 65324: chrodrimanin A + acetyl-CoA = chrodrimanin B + CoA
